OptFlux repository model iCAC490: ether lipid metabolism
Organism: Clostridium acetobutylicum ATCC 824
2 reactions and 1 gene.

- Acyl-CoA + 1-Alkyl-sn-glycero-3-phosphate <=> CoA + 2-Acyl-1-alkyl-sn-glycero-3-phosphate in the cytoplasm. Acetyl-CoA:1-alkyl-sn-glycero-3-phosphate 2-O-acetyltransferase (EC 2.3.1.-), encoded by Unassigned.
- H2O + O-1-Alk-1-enyl-2-acyl-sn-glycero-3-phosphoethanolamine <=> Ethanolamine phosphate + 1-Alkenyl-2-acylglycerol in the cytoplasm. Plasmenylethanolamine ethanolamine phosphohydrolase (EC 3.1.4.3), encoded by Unassigned.